A biochemical reaction

Equation:
Acetyl-CoA + N-Acetylneuraminate <=> CoA + N-Acetyl-9-O-acetylneuraminate

Substrate-product pairs:
  CoA / Acetyl-CoA (RC00004)
  N-Acetylneuraminate / N-Acetyl-9-O-acetylneuraminate (RC00041)

Name of this reaction: acetyl-CoA:N-acetylneuraminate 9-O-acetyltransferase
KEGG reaction R01808

Enzymes:
  N-acetylneuraminate 9-O-acetyltransferase (EC 2.3.1.45)

Cross-references:
  RHEA: 26046
